acylglycerol 3-phosphate (cpd16212) in ModelSEED biochemistry

Formed in:
- Glycerol-3-phosphate + 0.0913 Myristoyl-ACP + 0.2941 hexadecanoyl-acp + 0.4359 Octadecenoyl-ACP + 0.0116 Stearoyl-[acyl-carrier protein] + 0.0061 tetradecenoyl-[acyl-carrier protein] + 0.027 hexadecenoyl-[acyl-carrier protein] + 0.1341 11,12-methylene-octadecanoyl-[acyl-carrier protein] <=> ACP + acylglycerol 3-phosphate (rxn11352)
Consumed in:
- CTP + acylglycerol 3-phosphate <=> PPi + CDP-acylglycerol (rxn11217)